C5-Branched dibasic acid metabolism in an unnamed organism
Subsystem of iRhto1108C (BioModels MODEL2408140001), a genome-scale metabolic model of an unnamed organism. It holds 1 reaction and 2 genes.
The model assigns no subsystems; reactions are grouped by the KEGG pathway of their KEGG reaction, so a group may be only a fragment of its pathway.

reaction | equation | compartment | EC | gene rule | PMID
itaconate-CoA ligase (ADP-forming) | ATP + CoA + itaconate ⇌ ADP + itaconyl-CoA + phosphate | mitochondrion | 6.2.1.5 | LSC2 [rt7599] and LSC1 [rt7776] | -